Myh6 (MGI:MGI:97255)
Organism: Mus musculus
Type: Gene Ontology causal activity model

Annotated activities:
- Myh6 has microfilament motor activity [mutant phenotype: PMID 15001446]
- Myh6 acts causally upstream of or within regulation of the force of heart contraction [mutant phenotype: PMID 9541509]
- Myh6 acts causally upstream of or within striated muscle contraction (occurs in left ventricle cardiac muscle) [mutant phenotype: PMID 10066683, PMID 15001446]
- Myh6 acts causally upstream of or within regulation of heart rate [mutant phenotype: PMID 9541509]
- Myh6 acts causally upstream of or within regulation of heart growth [direct assay: PMID 17379774]
- Myh6 acts causally upstream of or within myofibril assembly (occurs in cardiac muscle tissue; occurs in cardiac muscle cell) [mutant phenotype: PMID 10066683]
- Myh6 acts causally upstream of or within striated muscle contraction (occurs in cardiac muscle cell; occurs in heart) [mutant phenotype: PMID 16983074]
- Myh6 acts causally upstream of or within adult heart development (results in development of cardiac muscle tissue) [mutant phenotype: PMID 8878443, PMID 9884344]
- Myh6 acts causally upstream of or within sarcomere organization (occurs in cardiac muscle cell; occurs in cardiac muscle tissue) [mutant phenotype: PMID 8878443]
- Myh6 acts causally upstream of or within regulation of ATP-dependent activity [mutant phenotype: PMID 15001446]
- Myh6 acts causally upstream of or within cardiac muscle cell development (occurs in cardiac muscle cell; occurs in cardiac muscle tissue) [mutant phenotype: PMID 10066683]
- Myh6 acts causally upstream of or within regulation of heart contraction [mutant phenotype: PMID 10066683, PMID 10074482, PMID 10231857, PMID 9045856]
- Myh6 acts causally upstream of or within cardiac muscle cell development (occurs in cardiac muscle tissue) [mutant phenotype: PMID 15001446]
- Myh6 acts causally upstream of or within myofibril assembly (occurs in ventricle cardiac muscle) [mutant phenotype: PMID 8878443]
- Myh6 acts causally upstream of or within striated muscle contraction (occurs in ventricle cardiac muscle) [mutant phenotype: PMID 15001446]
- Myh6 acts causally upstream of or within myofibril assembly (occurs in cardiac muscle tissue) [mutant phenotype: PMID 9884344]
- Myh6 acts causally upstream of or within cardiac muscle hypertrophy in response to stress [direct assay: PMID 24137001]
- Myh6 acts causally upstream of or within striated muscle contraction (occurs in heart) [mutant phenotype: PMID 9541509]
- Myh6 acts causally upstream of or within actin filament-based movement [mutant phenotype: PMID 15001446]
- Myh6 acts causally upstream of or within adult heart development (results in development of heart) [mutant phenotype: PMID 8878443]
- Myh6 acts causally upstream of or within visceral muscle development [mutant phenotype: PMID 11708849]
- Myh6 acts causally upstream of or within adult heart development (results in development of heart left ventricle) [mutant phenotype: PMID 16983074]
- Myh6 acts causally upstream of or within in utero embryonic development [mutant phenotype: PMID 8878443]
- Myh6 acts causally upstream of or within striated muscle contraction (occurs in heart right ventricle; occurs in cardiac muscle cell) [mutant phenotype: PMID 10074482]
- Myh6 acts causally upstream of or within regulation of blood pressure [mutant phenotype: PMID 8878443]
- Myh6 has protein binding; input Mybpc3 [physical interaction: PMID 17075052]
Other statements:
- Myh6 (located in Z disc (part of cardiac muscle cell)) [direct assay: PMID 21126233]
- Myh6 (located in myofibril (part of cardiac muscle tissue)) [direct assay: PMID 9884344]
- Myh6 (located in myofibril (part of heart ventricle)) [direct assay: PMID 8878443]
- Myh6 (located in stress fiber) [direct assay: PMID 21126233]
- Myh6 (part of myosin complex (part of cardiac muscle tissue)) [direct assay: PMID 9884344]
- Myh6 (part of myosin complex (part of heart left ventricle)) [direct assay: PMID 15001446]
- Myh6 (part of myosin complex (part of skeletal muscle tissue)) [direct assay: PMID 8482409]
- cardiac muscle cell development (occurs in cardiac muscle tissue) [mutant phenotype: PMID 8878443]
- striated muscle contraction (occurs in heart) [mutant phenotype: PMID 16983074]